Dual pathways of tryptophan (Trp) metabolism and their neuropsychiatric implications
Harnessing Dietary Tryptophan: Bridging the Gap Between Neurobiology and Psychiatry in Depression Management. Amanda Chabrour Chehadi, et al. Int J Mol Sci. 2026 Jan;27(1). PMC12787022, F6

Dual pathways of tryptophan (Trp) metabolism and their neuropsychiatric implications. Trp crosses the blood–brain barrier (BBB) via LAT1 transporters and follows two competing metabolic routes. One route converts Trp to serotonin (5-HT) through tryptophan hydroxylase (TPH), which subsequently gives rise to melatonin, regulating circadian rhythms and mood. Impaired 5-HT synthesis contributes to depression and sleep disturbances. Alternatively, Trp is metabolized through the kynurenine (KYN) pathway, primarily via indoleamine 2,3-dioxygenase (IDO). This generates metabolites with opposing actions: quinolinic acid (QA), a neurotoxic N-Methyl-D-Aspartate (NMDA) receptor agonist that promotes excitotoxicity, oxidative stress, and cognitive dysfunction, and kynurenic acid (KYNA), a neuroprotective NMDA receptor antagonist that counterbalances QA’s toxicity. Dysregulation of the Trp–5-HT–KYN axis disrupts neurotransmission, neuroprotection, and circadian control, ultimately contributing to depression, memory problems, and neurodegeneration
